MMP2-AS1 (Homo sapiens): relations recorded in Comparative Toxicogenomics Database

MMP2-AS1 is affected by S-(1,2-dichlorovinyl)-L-cysteine [PMID 35811015]; lipopolysaccharide [PMID 35811015].